Relations of Homo sapiens GNAT1 in Comparative Toxicogenomics Database, through Pathway Commons
This database curates links between chemicals and genes. Its gene-to-gene pairs are inferred by rule, often only because both genes are linked to the same chemical, so the cited papers may not show a direct effect.

GNAT1 is affected by 4,4'-sulfonyldiphenol [PMID 30616060]; CGP 52608 [PMID 28238834]; Lactic Acid [PMID 30851411]; MeIQx [PMID 20816883]; PhIP [PMID 20816883]; all-trans-retinoic acid [PMID 17218384]; aristolochic acid A [PMID 33212167]; atrazine [PMID 22378314]; benzo[a]pyrene [PMID 27901495, 32234424]; bisphenol A [PMID 31601247]; cadmium atom [PMID 35301059]; fulvestrant [PMID 31601247]; lead(0) [PMID 19921347]; valproic acid [PMID 29154799].
GNAT1 is in a complex with RORA.